Curated chemical-gene interactions, Comparative Toxicogenomics Database
Organism: Bos taurus

Interactions in context:
- [the compound results in decreased activity of GCLC protein] promotes the reaction [Diamide affects the abundance of Calcium] (PMID 21148766)
- the compound promotes the reaction [3,3',4,5'-tetrahydroxystilbene results in increased expression of HMOX1 protein] (PMID 16243536)
- the compound promotes the reaction [Acrolein results in increased expression of HMOX1 protein] (PMID 16480751)
- the compound promotes the reaction [Chalcone inhibits the reaction [IL6 protein results in increased phosphorylation of STAT3 protein]] (PMID 17320913)

Compound: Buthionine Sulfoximine (MeSH D019328)
